Organism: Klebsiella oxytoca

Member: FeMo cofactor biosynthesis protein NifB, gene nifB, UniProt P56265, EC 4.-.-.-
  Cofactors: [4Fe-4S] cluster
  Function: Involved in the biosynthesis of the iron-molybdenum cofactor (FeMo-co or M-cluster) found in the dinitrogenase enzyme of the nitrogenase complex in nitrogen-fixing microorganisms. NifB catalyzes the crucial step of radical SAM-dependent carbide insertion that occurs concomitant with the insertion of a 9th sulfur and the rearrangement/coupling of two [4Fe-4S] clusters into a [8Fe-9S-C] cluster, the precursor to the M-cluster.
  Evidence for the pathway: by similarity

Pathway: Fe-Mo cofactor biosynthesis (cofactor biosynthesis) in Klebsiella oxytoca.
